Eukaryotic transcription initiation
Pan troglodytes pathway, WikiPathways WP948
This pathway was inferred from Homo sapiens pathway WP405(r41116)] with a 92% conversion rate.
Classified as: transcription pathway

In eukaryotes, RNA polymerase, and therefore the initiation of transcription, requires the presence of a core promoter sequence in the DNA. RNA polymerase is able to bind to core promoters in the presence of various specific transcription factors. The most common type of core promoter in eukaryotes is a short DNA sequence known as a TATA box. The TATA box, as a core promoter, is the binding site for a transcription factor known as TATA binding protein (TBP), which is itself a subunit of another transcription factor, called Transcription Factor II D (TFIID). After TFIID binds to the TATA box via the TBP, five more transcription factors and RNA polymerase combine around the TATA box in a series of stages to form a preinitiation complex. One transcription factor, DNA helicase, has helicase activity and so is involved in the separating of opposing strands of double-stranded DNA to provide access to a single-stranded DNA template. However, only a low, or basal, rate of transcription is driven by the preinitiation complex alone. Other proteins known as activators and repressors, along with any associated coactivators or corepressors, are responsible for modulating transcription rate.

Source: Wikipedia)

Interactions (the order is not curated; it follows the arrows of the diagram):
1. cell growth -> RNA polymerase I; RNA polymerase II; RNA polymerase III; (large ribosomal RNAs); (mRNA, snRNPs); (small stable RNAs) (POLR2A, POLR3B, POLR2K, POLR3K, POLR2B, POLR2E, POLR2C, POLR3H, POLR1E, POLR2G, POLR1B, POLR3D, POLR2I, POLR2J, POLR1A, POLR3E, POLR2H, POLR1D, POLR2F) (dashed line)
2. Group object -> Group object
3. TATA is linked to 3
4. TATA is linked to 5
5. 3 is linked to 3
6. 3 is linked to 5
7. 5 is linked to 5
8. 5 is linked to 3

Also drawn, without a connecting line: TFIID (ILK, TAF12, TAF13, TAF5, TAF6, LOC100612178 (TAF9), TAF7); TFIIA (GTF2A2); TFIIE (GTF2E1, GTF2E2); TFIIB (GTF2B); TFIIH (CDK7, GTF2H2 (LOC461830), ERCC3, GTF2H4, GTF2H3, ERCC2, GTF2H1, CCNH, MNAT1); TFIIF (GTF2F2); TBP

Genes and proteins (41): POLR2A, POLR3B, CDK7, GTF2A2, ILK, GTF2F2, GTF2B, POLR2K, POLR3K, TAF12, LOC461830, TBP, POLR2B, POLR2E, POLR2C, ERCC3, POLR3H, GTF2H4, TAF13, POLR1E, GTF2H3, TAF5, POLR2G, POLR1B, POLR3D, ERCC2, POLR2I, GTF2H1, POLR2J, TAF6, POLR1A, GTF2E1, CCNH, POLR3E, POLR2H, POLR1D, TAF9, MNAT1, GTF2E2, POLR2F, TAF7

Diagram labels: Transcription Initiation Factors (TIFs); TATA Box binding protein; TFIIA; TFIIE; TFIIH; Gene Regulatory Proteins; (recognize surface DNA geometry); Steps 1) TBP binds TATA box; Steps 2) Association of TIFs and RNA polymerase; Steps 3) DNA melting by association with TFIIH; Steps 4) Transcription elongation by NTPs; Steps 5) RNA elongation with CDT phosphorylation
References:
- Lemon B et al. (2000) Orchestrated response: a symphony of transcription factors for gene control. Genes Dev. PMID 11040209
- Lee TI et al. (1998) Regulation of gene expression by TBP-associated proteins. Genes Dev. PMID 9585500